MNXR134454: UDPgalactose:beta-D-galactosyl-beta-1,4-N-acetyl-D-glucosaminyl-

Reaction: alpha-D-Galactosyl-1,3-D-galactosylbeta-1,4-N-acetylglucosaminyl glycopeptide + UDP = UDP-alpha-D-galactose + beta-D-Galactosyl-beta-1,4-N-acetyl-D-glucosaminylglycopeptide
Not balanced or not checked.
Compounds:
- alpha-D-Galactosyl-1,3-D-galactosylbeta-1,4-N-acetylglucosaminyl glycopeptide (MNXM10650; chebi:28347)
- UDP (MNXM1102128; chebi:58223), C9H11N2O12P2, charge -3, SMILES O=C1C=CN([C@@H]2O[C@H](COP(=O)([O-])OP(=O)([O-])[O-])[C@@H](O)[C@H]2O)C(=O)N1
- UDP-alpha-D-galactose (MNXM1104754; chebi:66914), C15H22N2O17P2, charge -2, SMILES O=C1C=CN([C@@H]2O[C@H](COP(=O)([O-])OP(=O)([O-])O[C@H]3O[C@H](CO)[C@H](O)[C@H](O)[C@H]3O)[C@@H](O)[C@H]2O)C(=O)N1
- beta-D-Galactosyl-beta-1,4-N-acetyl-D-glucosaminylglycopeptide (MNXM16302; chebi:10393), C42H74N8O22, charge 0, SMILES CCN[C@H]1C(O)O[C@H](CO)[C@@H](O[C@@H]2O[C@H](CO)[C@@H](O[C@@H]3O[C@H](CO)[C@H](O)[C@H](O)[C@H]3O)[C@H](O)[C@H]2NC(C)=O)[C@@H]1OC(C)C(=O)N[C@@H](C)C(=O)N[C@H](CCC(=O)N[C@@H](CCCCN)C(=O)N[C@H](C)C(=O)O)C(N)=O
EC numbers: 2.4.1.87 (N-acetyllactosaminide 3-alpha-galactosyltransferase)

The same reaction in each source database:
- ModelSEED rxn03158 (UDPgalactose:beta-D-galactosyl-beta-1,4-N-acetyl-D-glucosaminyl-; glycopeptide alpha-1,3-D-galactosyltransferase): UDP-galactose + beta-D-Galactosyl-beta-1,4-N-acetyl-D-glucosaminylglycopeptide = UDP + alpha-D-Galactosyl-1,3-D-galactosylbeta-1,4-N-acetyglucosaminyl- glycopeptide
